Curated chemical-gene interactions, Comparative Toxicogenomics Database
Organism: Oreochromis niloticus

The compound results in increased expression of mRNA:
- ESR1 (PMID 19009365)

The compound results in decreased expression of mRNA:
- ESR2A (PMID 19009365)

Compound: nonylphenol (MeSH C025256)
